Reaction: apo-[citrate lyase ACP] + 2'-(5''-triphospho-alpha-D-ribosyl)-3'-dephospho-CoA = holo-[citrate lyase ACP] + diphosphate
Not balanced or not checked.
Compounds:
- apo-[citrate lyase ACP] (MNXM1089938; rheaG:10157)
- 2'-(5''-triphospho-alpha-D-ribosyl)-3'-dephospho-CoA (MNXM733374; chebi:61378), C26H40N7O26P5S, charge -6, SMILES CC(C)(COP(=O)([O-])OP(=O)([O-])OC[C@H]1O[C@@H](N2C=NC3=C2N=CN=C3N)[C@H](O[C@H]2O[C@H](COP(=O)([O-])OP(=O)([O-])OP(=O)([O-])[O-])[C@@H](O)[C@H]2O)[C@@H]1O)[C@@H](O)C(=O)NCCC(=O)NCCS
- holo-[citrate lyase ACP] (MNXM1089939; rheaG:10158)
- diphosphate (MNXM11; chebi:33019), HO7P2, charge -3, SMILES [H]OP(=O)([O-])OP(=O)([O-])[O-]

The same reaction in each source database:
- Rhea: apo-[citrate lyase ACP] + 2'-(5''-triphospho-alpha-D-ribosyl)-3'-dephospho-CoA = holo-[citrate lyase ACP] + diphosphate

Names: citrate lyase holo-[acyl-carrier protein] synthase
EC numbers: 2.7.7.61 (citrate lyase holo-[acyl-carrier protein] synthase)
Source identifiers: Rhea 16333
MetaNetX MNXR165795
